Type: protein
Organism: Homo sapiens

Curated causal relations that act on it:
1. VIM (Vimentin) up-regulates the activity of [this protein] by binding.
  Evidence (PMID 21746880; Homo sapiens): Interaction of [this protein] with vimentin.Here, we report that vimentin filaments associate with collagen mRNAs in a 5'SL- and [this protein]-dependent manner and stabilize collagen mRNAs. [this protein] interacts with vimentin filaments through its La domain and colocalizes with the filaments in vivo.
2. AKT (protein family: AKT1, AKT2, AKT3) up-regulates the activity of [this protein] by phosphorylation at Ser451 (QEKSPGTsPLLSRKM).
  Evidence (PMID 26932461; Homo sapiens, HEK-293 cell): This strongly suggested that Akt dependent phosphorylation of [this protein] targets S451.S451A mutant of [this protein] acts as dominant negative protein in collagen synthesis. these results support the hypothesis that phosphorylation of S451 by Akt is a necessary step to activate productive synthesis type I collagen and suggests that secretion and modifications of type I collagen are impaired if [this protein] is not phosphorylated on S451.
3. AKT1 (RAC-alpha serine/threonine-protein kinase) up-regulates the activity of [this protein] by phosphorylation at Ser451 (QEKSPGTsPLLSRKM).
  Evidence (PMID 26932461; Homo sapiens, HEK-293 cell): Akt dependent phosphorylation of [this protein]. We provide the first description that [this protein] is phosphorylated at multiple sites and that phosphorylation of S451 is critical to activate the protein in type I collagen biosynthesis.
4. MTOR (Serine/threonine-protein kinase mTOR) up-regulates the activity of [this protein] by phosphorylation at Ser409 (GRLNCSTsPEIFRKC), Ser348 (DPESNPTsPMAGRRH).
  Evidence (PMID 28112218; Rattus norvegicus, hepatic stellate cell; done): Binding of La ribonucleoprotein domain family, member 6 ([this protein]) to collagen mRNAs regulates their translation and is necessary for high type I collagen expression. Here we show that mTORC1 phosphorylates [this protein] on S348 and S409. The S348A/S409A mutant of [this protein] acts as a dominant negative protein in collagen biosynthesis, which retards secretion of type I collagen and causes excessive posttranslational modifications.

Regulated entity: LARP6
Identifier: Q9BRS8
Protein name: La-related protein 6